Curated chemical-gene interactions, Comparative Toxicogenomics Database
Organism: Rattus norvegicus

The compound results in increased expression of protein:
- Gclc, Gclm, Gsr, Hmox1, Nqo1 (PMID 27277809)

The compound results in increased expression of mRNA:
- Hmox1, Nqo1 (PMID 27277809)

Effects on cell and tissue processes:
- the compound inhibits the reaction [1-Methyl-4-phenylpyridinium results in increased cell death], in Dopaminergic Neurons, Cell Line (PMID 27277809)
- zinc protoporphyrin inhibits the reaction [the compound inhibits the reaction [1-Methyl-4-phenylpyridinium results in increased cell death]], in Dopaminergic Neurons, Cell Line (PMID 27277809)

Compound: citraconic acid (MeSH C073341)
